gamma-Glutamyl-GABA (cpd11408) in ModelSEED biochemistry

formula C9H15N2O5, charge -1, mass 231.0; SMILES [NH3+][C@@H](CCC(=O)NCCCC(=O)[O-])C(=O)[O-]; InChIKey MKYPKZSGLSOGLL-LURJTMIESA-M

Synonyms: (2S)-2-ammonio-5-[(3-carboxylatopropyl)amino]-5-oxopentanoate; (2S)-2-azaniumyl-4-[(3-carboxylatopropyl)carbamoyl]butanoate; (2S)-2-azaniumyl-5-[(3-carboxylatopropyl)amino]-5-oxopentanoate; 4-(Glutamylamino)butanoate; 4-(L-gamma-Glutamylamino)butanoate; 4-(L-gamma-glutamylamino)butanoate; 4-(gamma-L-glutamylamino)butanoate; 4-(glutamylamino)butanoate

KEGG C15767; MetaCyc CPD-9000; ChEBI 58800; BiGG gg4abut

Formed in:
- H2O + NAD + gamma-glutamyl-gamma-butyraldehyde => NADH + 2 H+ + gamma-Glutamyl-GABA (rxn05126, EC 1.2.1.-)
- H2O + NADP + gamma-glutamyl-gamma-butyraldehyde => NADPH + 2 H+ + gamma-Glutamyl-GABA (rxn05127, EC 1.2.1.-)
- H2O + gamma-glutamyl-gamma-butyraldehyde + NAD-P-OR-NOP <=> 2 H+ + gamma-Glutamyl-GABA + NADH-P-OR-NOP (rxn26069, EC 1.2.1.-)
Consumed in:
- H2O + gamma-Glutamyl-GABA => L-Glutamate + GABA (rxn05128, EC 3.5.1.94)